NADH-ubiquinone oxidoreductase chain 4 (gene ND4, UniProt Q7JAS7, BMDBP00334)

Organism: Bos taurus
Type: enzyme
General function: Energy production and conversion
Specific function: Core subunit of the mitochondrial membrane respiratory chain NADH dehydrogenase (Complex I) that is believed to belong to the minimal assembly required for catalysis. Complex I functions in the transfer of electrons from NADH to the respiratory chain. The immediate electron acceptor for the enzyme is believed to be ubiquinone.

Associated metabolites:
Ubiquinol; QH2; NADH; Ubiquinone; Ubiquinol-6